glycerol-3-phosphate dehydrogenase subunit B
KEGG ortholog K00112
Symbol: glpB
EC: 1.1.5.3

Reactions catalysed:
sn-Glycerol 3-phosphate + FAD <=> Glycerone phosphate + FADH2 (R00848)

Pathways:
Glycerophospholipid metabolism (map00564)
Metabolic pathways (map01100)
Biosynthesis of secondary metabolites (map01110)

Functional classification:
Enzymes > 1. Oxidoreductases > 1.1  Acting on the CH-OH group of donors > 1.1.5  With a quinone or similar compound as acceptor > 1.1.5.3  glycerol-3-phosphate dehydrogenase

Genes in model organisms:
Escherichia coli K-12 MG1655: glpB

Cross-references:
COG: COG3075
GO: 0004368

References:
Cole ST et al. Nucleotide sequence and gene-polypeptide relationships of the glpABC operon encoding the anaerobic sn-glycerol-3-phosphate dehydrogenase of Escherichia coli  K-12. J Bacteriol 170:2448-56 (1988) PMID:3286606
